Organism: Homo sapiens

Regulation collected from pathway and interaction resources:
DDR2 (Discoidin domain-containing receptor 2) acts on [this gene product] [HINT, HPMR, HPRD, PhosphoPoint; PMID 16884738, 9659899, 12611880]
VWF (von Willebrand factor) acts on [this gene product] [Cellinker, HPRD; PMID 19286885, 3490481]
BMP1 (Bone morphogenetic protein 1) activates [this gene product] [HPRD, HPRD-phos, SIGNOR; PMID 11283002]
CAPN1 (Calpain-1 catalytic subunit) activates [this gene product] [HPRD, Wang; PMID 12358155]
COLGALT1 (Procollagen galactosyltransferase 1) activates [this gene product] [SIGNOR; PMID 19075007]
COLGALT2 (Procollagen galactosyltransferase 2) activates [this gene product] [SIGNOR; PMID 19075007]
COMP (Cartilage oligomeric matrix protein) acts on [this gene product] [Cellinker; PMID 27318326]
MMP1 (Interstitial collagenase) inhibits [this gene product] [SIGNOR; PMID 17318226]
MYB (Transcriptional activator Myb) activates [this gene product] [SPIKE; PMID 9989795]
PAK1 (Serine/threonine-protein kinase PAK 1) acts on [this gene product] [HPRD, PhosphoPoint; PMID 10772928]
SP1 (Transcription factor Sp1) activates [this gene product] [SPIKE; PMID 19558215]
VCAN (Versican core protein) acts on [this gene product] [Cellinker; PMID 16045811]
Signalling regulators without a cited paper, each activates [this gene product]: CAPN2, CAPNS1, DIAPH1, EZR, GSN, GTF3A, PFN1, RAC1, RHOA, STAT6, TGFB1 [Wang]
Signalling regulators without a cited paper, each inhibits [this gene product]: CAST, PRKACB, PRKACG, PRKAR1A, PRKAR1B, PRKAR2A, PRKAR2B [Wang]
SP1 (Transcription factor Sp1) represses transcription of [this gene product] [DoRothEA-A, ENCODE-distal, ExTRI, HTRI, HTRIdb, IntAct, RegNetwork, TFactS, TRED, TRRD, TRRUST, DoRothEA confidence A; PMID 10082137, 10091149, 10775443, 11348466, 12138160, 16564026, 16575855, 17698844, 7504695, 7590335, 9666093]
RUNX2 (Runt-related transcription factor 2) induces transcription of [this gene product] [ExTRI, NTNU.Curated, SIGNOR; PMID 11106645, 11331591, 23159876, 24404380]
SP7 (Transcription factor Sp7) induces transcription of [this gene product] [ExTRI, GEREDB, GOA, HTRI, HTRIdb, NTNU.Curated, DoRothEA confidence D; PMID 16041384, 19429913, 23159876, 24404380]
SMAD3 (SMAD family member 3) induces transcription of [this gene product] [GEREDB, IntAct, JASPAR, TFactS, DoRothEA confidence A; PMID 11279127, 20869563, 27728806]
SP3 (Transcription factor Sp3) induces transcription of [this gene product] [DoRothEA-A, ExTRI, HTRI, HTRIdb, RegNetwork, TRED, TRRUST, DoRothEA confidence A; PMID 10082137, 17698844, 9666093]
MYBL2 (Myb-related protein B) represses transcription of [this gene product] [ExTRI, GEREDB, NTNU.Curated, TRRUST, DoRothEA confidence D; PMID 14613485, 9751116]
NFIC (Nuclear factor 1 C-type) induces transcription of [this gene product] [RegNetwork, TRED, TRRUST, DoRothEA confidence A; PMID 10082137, 7504695]
RELA (Transcription factor p65) represses transcription of [this gene product] [GEREDB, RegNetwork, TFactS, TRED, TRRUST, DoRothEA confidence A; PMID 10541434, 11277268]
SMAD7 (SMAD family member 7) represses transcription of [this gene product] [GEREDB, TFactS; PMID 11279127, 15788410]
CIITA (MHC class II transactivator) represses transcription of [this gene product] [TRRUST; PMID 16439692]
ETS1 (Protein C-ets-1) induces transcription of [this gene product] [PAZAR, TRRUST, DoRothEA confidence A; PMID 16564026]
HES1 (Transcription factor HES-1) induces transcription of [this gene product] [Pavlidis2021; PMID 25107895]
LEF1 (Lymphoid enhancer-binding factor 1) represses transcription of [this gene product] [Pavlidis2021; PMID 19650108]
MRTFA (Myocardin-related transcription factor A) induces transcription of [this gene product] [TRRUST; PMID 22049076]
MYB (Transcriptional activator Myb) induces transcription of [this gene product] [RegNetwork, TRED, TRRUST, DoRothEA confidence A; PMID 9989795]
NFKB1 (Nuclear factor NF-kappa-B p105 subunit) represses transcription of [this gene product] [KEGG, RegNetwork, TFactS, TRED, TRRUST, DoRothEA confidence A; PMID 11277268]
NOTCH1 (Neurogenic locus notch homolog protein 1) induces transcription of [this gene product] [Pavlidis2021; PMID 25107895]
SRSF2 (Serine/arginine-rich splicing factor 2) induces transcription of [this gene product] [IntAct; PMID 23663783]
STAT6 (Signal transducer and activator of transcription 6) induces transcription of [this gene product] [ExTRI, TRRUST, DoRothEA confidence D; PMID 14603527]
TFAP2A (Transcription factor AP-2-alpha) induces transcription of [this gene product] [TRRUST, DoRothEA confidence D; PMID 10775443]
TGFB1 (Transforming growth factor beta-1 proprotein) induces transcription of [this gene product] [SIGNOR; PMID 35816922]
YY1 (Transcriptional repressor protein YY1) induces transcription of [this gene product] [ExTRI, NTNU.Curated, Pavlidis2021, TFactS; PMID 11514536]
ZBTB7B (Zinc finger and BTB domain-containing protein 7B) induces transcription of [this gene product] [ExTRI, HTRI, HTRIdb, DoRothEA confidence D; PMID 17698844]
ZNF384 (Zinc finger protein 384) induces transcription of [this gene product] [HTRI, HTRIdb, DoRothEA confidence D; PMID 19429913]
Transcription factors without a cited paper, each regulates transcription of [this gene product]: STAT1 [KEGG, PAZAR, DoRothEA confidence A]
hsa-miR-29b targets the mRNA of [this gene product] [miR2Disease, miRTarBase, miRecords; PMID 19913496, 20657750, 22297492, 23221517, 23478036, 27895107, 35530352]
hsa-miR-133a-3p targets the mRNA of [this gene product] [miRTarBase; PMID 31511493]
hsa-miR-133b targets the mRNA of [this gene product] [miRTarBase; PMID 32884288]
hsa-miR-185-3p targets the mRNA of [this gene product] [miRTarBase; PMID 36467040]
hsa-miR-200b* targets the mRNA of [this gene product] [ncRDeathDB; PMID 25228082]
hsa-miR-200b-3p targets the mRNA of [this gene product] [ncRDeathDB; PMID 25228082]
hsa-miR-218 targets the mRNA of [this gene product] [miRecords; PMID 19913496]
hsa-miR-29c targets the mRNA of [this gene product] [miR2Disease, miRTarBase, miRecords; PMID 18390668]
hsa-miR-766-3p targets the mRNA of [this gene product] [miRTarBase; PMID 38230216]
hsa-miR-92a-1-5p targets the mRNA of [this gene product] [miRTarBase; PMID 33489015]
Cleavage at Cys91 by BMP1 [HPRD; PMID 11283002]
Cleavage at Gly776 by MMP1 [SIGNOR; PMID 17318226]
Binding partners, no direction known: BGN [HINT, HPRD, SPIKE; PMID 19542224, 7852349, 16189514]; COCH [DOMINO, SPIKE; PMID 19013156]; DCN [HPRD, SPIKE; PMID 1468447, 9675033, 16189514]; FGF7 [HPRD, SPIKE; PMID 11973338, 16189514]; FN1 [DIP, HINT, HPRD, IntAct; PMID 20541508, 19251642, 23653354, 8468356, 25290767]; HTRA1 [HINT, HPRD; PMID 15101818, 21622153]; IGFBP3 [HPRD, Lit-BM-17; PMID 12735930]; MATN2 [HPRD, SPIKE; PMID 12180907, 16713569]; MMP2 [HPRD, SPIKE; PMID 11368514, 16189514]; MMP9 [HPRD, SPIKE; PMID 9878537, 16189514]; P4HB [HINT, HPRD, SPIKE; PMID 1339453, 26848503, 16189514]; PDGFB [HPRD, Lit-BM-17, SPIKE; PMID 10446987, 8900172, 16189514]; PRELP [HPRD, SPIKE; PMID 11847210, 16189514]; SMAD2 [KEGG]; SPARC [BioGRID, HINT, HPRD, SPIKE; PMID 2745554, 19542224, 7034958, 16189514]; TGFBI [HINT, HPRD, SPIKE; PMID 11867580, 12034705, 16189514]; THBS1 [BioGRID, HINT, HPRD; PMID 3571333, 19542224]; TXN [HPRD, Lit-BM-17; PMID 12099690]

Intercellular roles and location: adhesion, ecm, extracellular, intracellular, ligand regulator, matrix adhesion, secreted
SIGNOR pathways: myCAF signaling in PDAC

Target: COL1A1
Identifier: P02452
Protein name: Collagen alpha-1(I) chain